MNXR194072: reaction in the MetaNetX namespace

Reaction: 2 oxidized [2Fe-2S]-[ferredoxin] (MNXM1089881) + gibberellin A12 aldehyde (MNXM525869) + 2 H2O (WATER) = 2 reduced [2Fe-2S]-[ferredoxin] (MNXM1089882) + ent-7alpha-hydroxykaur-16-en-19-oate (MNXM731920) + O2 (MNXM735438)
Not balanced or not checked.
Compounds:
- oxidized [2Fe-2S]-[ferredoxin] (MNXM1089881; rheaG:10000)
- gibberellin A12 aldehyde (MNXM525869; chebi:57432), C20H27O3, charge -1, SMILES C=C1C[C@]23C[C@H]1CC[C@H]2[C@]1(C)CCC[C@@](C)(C(=O)[O-])[C@H]1[C@@H]3C=O
- H2O (WATER; mnx:WATER), H2O, charge 0, SMILES [H]O[H]
- reduced [2Fe-2S]-[ferredoxin] (MNXM1089882; rheaG:10001)
- ent-7alpha-hydroxykaur-16-en-19-oate (MNXM731920; chebi:57298), C20H29O3, charge -1, SMILES C=C1C[C@]23C[C@H]1CC[C@H]2[C@]1(C)CCC[C@@](C)(C(=O)[O-])[C@H]1C[C@@H]3O
- O2 (MNXM735438; chebi:15379), O2, charge 0, SMILES O=O

The same reaction in each source database:
- Rhea 61552: ent-7alpha-hydroxykaur-16-en-19-oate + 2 reduced [2Fe-2S]-[ferredoxin] + O2 + 2 H(+) = gibberellin A12 aldehyde + 2 oxidized [2Fe-2S]-[ferredoxin] + 2 H2O
